Organism: Bacillus subtilis 168
Source: DBTBS 4.1

Genes
Genes Synonyms Direction Genome position Function COG ID
yjcI metI + 1258492..1259613 COG0626E
yjcJ metC + 1259606..1260778 COG0626E

Operon evidence: Northern blotting (2.5 kb transcript)
Reference: Auger S, et al. (2002)

Promoters

Binding factor Regulation Location Absolute position Binding seq.(cis-element) Experimental evidence
SigA Promoter -40:+7 1258242..1258288 AAGTGTTGAAATAAACTGTGAATTGCGCTAATATAAAACAATCAGAA Auger S, et al. (2002): PE

Terminator

Terminator sequence Absolute position Position from stop codon Free energy [kcal/mol] Downstream of
AAAAAGAAGCCGGGGATAGTCCGGCTTCTTTTATTATTGTTCG
     >>>>>>>>>     <<<<<<<<<
1260783..1260805
5..27
-17.1
yjcJ

Regulated operon: yjcIJ
